Pathogenesis of prostate cancer: from molecular to metabolic alterations
The pathogenesis of prostate cancer: from molecular to metabolic alterations. Elisa Benedettini, et al. Diagn Histopathol (Oxf). 2008 May;14(5):195-201. PMC2955448, F1

The pathway involving the conversion of glucose to fatty acids (FAs) begins with citrate metabolism. In health, citrate is fully oxidized into the Krebs cycle to generate ATP. In tumour cells, citrate is preferentially transported to the cytoplasm, where it is converted into acetyl-CoA, which constitutes the building block of FAs. Complex FAs, in turn, tend to partition into detergent-resistant membrane microdomains called lipid rafts, which have a role in cell membranes genesis and signalling molecules regulation.Key molecule in this metabolic switch-essential for tumour cells survival-is FASN, the enzyme that catalyzes the first step of de novo synthesis of FAs.

Text mining of the figure suggests these Homo sapiens genes: PTEN, MAPK1, ACLY, FAS, HMGCR
